A KEGG ortholog group

Pathways:
  beta-Lactam resistance (map01501)
  Two-component system (map02020)

Modules:
  Multidrug resistance, repression of porin OmpF (M00746)

Functional classification:
  KEGG Orthology (KO) > Brite Hierarchies > Protein families: signaling and cellular processes > Transporters
  KEGG Orthology (KO) > Brite Hierarchies > Protein families: signaling and cellular processes > Antimicrobial resistance genes
  Transporters > Other transporters > Pores ion channels
  Antimicrobial resistance genes > Gene sets > Multipdrug resistance modules > Multidrug resistance, repression of porin OmpF

The ortholog described above: outer membrane pore protein F
KEGG ortholog K09476
Symbol: ompF

Genes in model organisms:
  Escherichia coli K-12 MG1655: ompF

Cross-references:
  COG: COG3203
  TC: 1.B.1.1.1

References:
  Nguyen TX et al. Phylogenetic analysis of general bacterial porins: a phylogenomic case study. J Mol Microbiol Biotechnol 11:291-301 (2006) doi:10.1159/000095631
  Ho MY et al. Outer membrane protein OmpF involved in the transportation of polypyridyl ruthenium complexes into Escherichia coli. J Inorg Biochem 104:614-7 (2010) doi:10.1016/j.jinorgbio.2010.01.013
  Gehring KB and Nikaido H. Existence and purification of porin heterotrimers of Escherichia coli K12 OmpC, OmpF, and PhoE proteins. J Biol Chem 264:2810-5 (1989) PMID:2464593
  Hutsul JA and Worobec E. Molecular characterization of the Serratia marcescens OmpF porin, and analysis of S. marcescens OmpF and OmpC osmoregulation. Microbiology 143 ( Pt 8):2797-806 (1997) PMID:9274033
